Reaction: [Skp1-protein]-O-(N-acetyl-D-glucosaminyl)-trans-4-hydroxy-L-proline (MNXM1099850) + UDP (MNXM1102128) = [Skp1-protein]-trans-4-hydroxy-L-proline (MNXM1099851) + UDP-N-acetyl-alpha-D-glucosamine (MNXM1104529)
Not balanced or not checked.
Compounds:
- [Skp1-protein]-O-(N-acetyl-D-glucosaminyl)-trans-4-hydroxy-L-proline (MNXM1099850; sabiorkM:30377)
- UDP (MNXM1102128; chebi:58223), C9H11N2O12P2, charge -3, SMILES O=C1C=CN([C@@H]2O[C@H](COP(=O)([O-])OP(=O)([O-])[O-])[C@@H](O)[C@H]2O)C(=O)N1
- [Skp1-protein]-trans-4-hydroxy-L-proline (MNXM1099851; sabiorkM:30378)
- UDP-N-acetyl-alpha-D-glucosamine (MNXM1104529; chebi:57705), C17H25N3O17P2, charge -2, SMILES CC(=O)N[C@H]1[C@@H](OP(=O)([O-])OP(=O)([O-])OC[C@H]2O[C@@H](N3C=CC(=O)NC3=O)[C@H](O)[C@@H]2O)O[C@H](CO)[C@@H](O)[C@@H]1O

The same reaction in each source database:
- SABIO-RK: UDP-N-acetyl-D-glucosamine + [Skp1-protein]-trans-4-hydroxy-L-proline = UDP + [Skp1-protein]-O-(N-acetyl-D-glucosaminyl)-trans-4-hydroxy-L-proline

Names: [Skp1-protein]-hydroxyproline N-acetylglucosaminyltransferase
EC numbers: 2.4.1.229 ([Skp1-protein]-hydroxyproline N-acetylglucosaminyltransferase)
Source identifiers: SABIO-RK 14511
MetaNetX MNXR172369
